Caption: Partial heme biosynthetic pathway that produces protoporphyrin IX (PpIX) with negative feedback control indicated by the dotted line. Exogeneous introduction of 5-ALA leads to over production of PpIX (blue structures) via this pathway
Paper: Review of Clinically Assessed Molecular Fluorophores for Intraoperative Image Guided Surgery. Yuan Ge, et al. Molecules. 2024 Dec;29(24). PMC11679787, F6
Pathway figure: Partial heme biosynthetic pathway that produces protoporphyrin IX (PpIX) with negative feedback control indicated by the dotted line
